MNXR185719: reaction in the MetaNetX namespace

Reaction: 12-ethyl-8-propylbacteriochlorophyllide d = 12-ethyl-8-propyl-3-vinylbacteriochlorophyllide d + H2O
Not balanced or not checked.

The same reaction in each source database:
- ModelSEED rxn44429: 12-ethyl-8-propylbacteriochlorophyllide d = H2O + 12-ethyl-8-propyl-3-vinylbacteriochlorophyllide d
